Organism: Mus musculus

Ligands in cell-cell communication lists:
[this receptor] (Protocadherin alpha-7): listed by CellChatDB v2, ConnectomeDB2025; PCDH signalling; cell-cell contact; PMID 35253643, 32694982

Receptor: Pcdha7
Protein name: Protocadherin alpha-7